Pathway figure: Working models for how c-di-GMP influences flagellar function
Paper: Get the Message Out: Cyclic-Di-GMP Regulates Multiple Levels of Flagellum-Based Motility . Alan J. Wolfe, et al. J Bacteriol. 2008 Jan;190(2):463-475. PMC2223684, FIG. 6
Candidate Homo sapiens genes, from OCR of the figure and alias matching: PDE2A, PDE7B, SSPN, UTRN, PDE9A, SGCE, SGCZ, DAG1, DTNB, PDE3B, FLII, NOS1, SNTA1, SNTG1, SNTG2, SNTB1, SGCB, PDE8A, PDE1B, PDE6B, DTNA, PDE4D, PDE8B, DMD, SGCA, SGCD, PDE10A, PDE11A, PDE4A, PDE3A, PDE4B, PDE6A, PDE6C, PDE4C, PDE1C, PDE7A, PDE1A

Caption: Working models for how c-di-GMP influences flagellar function. (A) YhjH/YcgR model for E. coli and S. enterica. (Label 1) The PDE YhjH and an unidentified DGC set the steady-state levels of c-di-GMP, which (label 2) binds to YcgR. (Label 3) This complex interferes with the ability of cells to properly insert the MotAB energy transduction complex next to the switching device component FliG in the completed basal body, resulting in (label 4) paralyzed flagella. (Label 5) The nucleoid protein H-NS antagonizes this effect by stabilizing the FliG-MotA interaction. The net effect of YcgR activity is to impair rotation, an activity opposed by YhjH. (B) DgcA/DgrAB model for C. crescentus. (Label 1) The DGC DgcA and an unidentified PDE set the steady-state levels of c-di-GMP, which (label 2) binds to DgrA and DgrB. (Label 3) Overexpression of DgrA decreases the steady-state levels of FliL. (Label 4) Since fliL mutants assemble paralyzed flagella, FliL may be integral to DgrA-dependent inhibition of rotation. (Label 5) Like DgrA, overexpression of DgrB inhibits flagellar rotation although it has no effect on FliL. The net effect of DgcA, DgrA, and DgrB is to impair rotation. (C) SadC-BifA model for P. aeruginosa. (Label 1) The DGC SadC and the PDE BifA set the steady-state levels of c-di-GMP, which (label 2) modulates the activity of SadB via a presently unknown mechanism. Also not understood is how SadB influences the activity of (label 3) PelA and the rest of the EPS biosynthetic pathway or (label 4) the methylation state of the chemoreceptor PilJ or (label 5) how PilJ controls the reversal rate, a process that also includes the energy transduction complexes MotAB and MotCD. The net result of SadC and SadB activity is to decrease the reversals necessary for swarming. l-di-GMP, linear diguanylate.
